Automatic matches of the figure's words to Homo sapiens gene names (unchecked): EGFR, ERBB2, ERBB4, ERBB3, SRC, IGF1R

Caption: Epidermal growth factor receptor (EGFR) crosstalk. (A). EGFR physical interactions or heterodimerization with other membrane receptors. EGFR is able to bind to other receptors including other members of the ErbB family, TKRs, GPCRs and integrins; (B). Ligand-independent transactivation of EGFR; (C). Ligand-dependent transactivation of EGFR, or triple-membrane-passing signal (TMPS) pathway. Ligand-binding to TLRs, TGFpR, TKRs, integrins and GPCRs activates ADAM transmembrane metalloproteases resulting in the shedding of EGFR-ligands and the activation of EGFR.
Paper: Epidermal Growth Factor Receptor (EGFR) Crosstalks in Liver Cancer. Carmen Berasain, et al. Cancers (Basel). 2011 Jun;3(2):2444-2461. PMC3757426, Figure 1
Pathway figure: Epidermal growth factor receptor (EGFR) crosstalk
